Possible Homo sapiens genes, matched automatically to the figure's text: GPT, AIR, PURB

Caption: The purine nucleotide biosynthesis pathway in H. pylori. (a) De novo purine nucleotide biosynthetic pathway functioning in E. coli. Homologs for genes required for this pathway found in H. pylori are shown in black, while all enzymes for which homologs were not found in the H. pylori genome are marked in gray. (b) Purine salvage pathway in H. pylori; purine rings, shown in the bottom row, are obtained from environment. Enzymes that have been studied in H. pylori by mutant analysis and/or biochemistry are shown in violet. Enzymes described in this work, purine nucleoside phosphorylase (PunB, PNP) and adenylosuccinate synthetase (PurA, AdSS), are shown in red frames. Enzymes with likely function, but whose genes have not yet been identified are shown in green (figure adapted from Jenkins et al. , Liechti and Goldberg , Miller et al. ). Abbreviations: PRPP, 5-phosphoribosyl diphosphate; GAR, glycinamide ribonucleotide; FGAR, N-formylglycinamide ribonucleotide; FGAM, 5′-phosphoribosylformylglycinamidine; AIR, aminoimidazole ribotide; CAIR, 5′-phosphoribosyl-4-carboxy-5-aminoimidazole; SAICAR, 5′-phosphoribosyl-4-(N-succinocarboxamide)-5-aminoimidazole; AICAR, 5-aminoimidazole-4-carboxamide ribotide; FIACAR, 5′-phosphoribosyl-5-formamido-4-imidazolecarboxamide; PurF, amidophosphoribosyltransferase; PurD, phosphoribosylamine-glycine ligase; PurN, phosphoribosylglycinamide formyltransferase; PurL, phosphoribosylformylglycinamidine synthase; PurM, phosphoribosylformylglycinamidine cyclo-ligase; PurK, N5-carboxyaminoimidazole ribonucleotide synthase; PurE, N5-carboxyaminoimidazole ribonucleotide mutase; PurC, phosphoribosylaminoimidazole-succinocarboxamide synthase; PurH, bifunctional purine biosynthesis protein PurH; GuaB, IMP dehydrogenase; GuaA, GMP synthetase; GuaC, GMP reductase; PurA, adenylosuccinate synthetase; PurB, adenylosuccinate lyase; Gpt, hypoxanthine–guanine phosphoribosyl-transferase; Apt, adenine phosphoribosyltransferase; SurE, 5′-nucleotidase; PunB (deoD gene), purine nucleoside phosphorylase; Ade, adenine deaminase; Add, adenosine deaminase; IMP, inosine monophosphate; XMP, xanthosine monophosphate; GMP, guanosine monophosphate; AMP, adenosine monophosphate
Paper: A comprehensive method for determining cellular uptake of purine nucleoside phosphorylase and adenylosuccinate synthetase inhibitors by H. pylori. Marta Ilona Wojtyś, et al. Appl Microbiol Biotechnol. 2021;105(20):7949-7967. PMC8502122, F1
Pathway figure: Comprehensive method for determining cellular uptake of purine nucleoside phosphorylase and adenylosuccinate synthetase inhibitors by H. pylori
